GAST (Homo sapiens): relations recorded in Comparative Toxicogenomics Database
Gene-to-gene relations here were derived automatically, often by joining two papers through a shared chemical. They need not mean that one gene acts on the other.

GAST controls expression of CASP3 [PMID 15387324].
GAST has its expression controlled by CCKBR [PMID 22593272].
GAST has its state changed by ADRA1A [PMID 9277405, 20030735]; ADRA1B [PMID 9277405, 20030735]; ADRA1D [PMID 9277405, 20030735]; ADRA2A [PMID 9277405, 20030735]; ADRA2B [PMID 9277405, 20030735]; ADRA2C [PMID 9277405, 20030735]; ADRB2 [PMID 9277405]; AGT [PMID 9277405, 18331727]; AKT1 [PMID 9277405, 16094411]; ATP2B1 [PMID 9277405, 16452157]; ATP2B4 [PMID 9277405, 16452157]; BDKRB1 [PMID 9277405]; BDKRB2 [PMID 9277405, 15363968, 17571167, 18054572]; C5 [PMID 9277405, 19284563, 19346296]; CASR [PMID 9277405, 17041782, 19781536, 21562303]; CAV3 [PMID 9277405, 21294223]; CCL11 [PMID 9277405, 10984371]; CCL13 [PMID 9277405, 10984371]; CCL2 [PMID 9277405, 10984371, 16771778]; CCL5 [PMID 9277405, 10984371]; CCL7 [PMID 9277405, 10984371]; CCR10 [PMID 9277405, 12055238]; CCR4 [PMID 9277405, 12055238]; CCR8 [PMID 9277405, 12055238]; CCR9 [PMID 9277405, 12055238].
GAST has its state changed by CD28 [PMID 9277405, 14607919]; CHRM1 [PMID 9277405, 12456425]; CHRNA7 [PMID 9277405, 21051662, 21715663]; CHRNB2 [PMID 9277405, 21715663]; CXCL10 [PMID 9277405, 25833952]; CXCL12 [PMID 9277405, 10984371, 11872090]; CXCL2 [PMID 9277405, 25833952]; CXCL5 [PMID 9277405, 25833952]; CXCL8 [PMID 9277405, 10984371, 11298490, 15748943]; CXCL9 [PMID 9277405, 12517959, 25833952]; CXCR1 [PMID 9277405, 11298490, 12055238]; CXCR2 [PMID 9277405, 11298490, 25833952]; CXCR3 [PMID 9277405, 12055238, 12517959, 25833952]; CXCR4 [PMID 9277405, 12055238]; CXCR5 [PMID 9277405, 12055238]; CYP2E1 [PMID 9277405, 19028543]; CYSLTR1 [PMID 8014876, 9277405, 9934474, 10391245, 10462554, 10509933 and 6 more]; CYSLTR2 [PMID 9277405, 11093801]; EDN1 [PMID 9277405, 19429182]; EGF [PMID 9277405, 11527950]; F2 [PMID 2125206, 9277405, 22244921]; F2RL1 [PMID 9277405, 16793902, 17571167]; F2RL3 [PMID 9277405, 16702038]; GPBAR1 [PMID 9277405, 23022524]; HCAR3 [PMID 9277405, 19237584].
GAST has its state changed by HRH1 [PMID 2419744, 9277405, 11238657, 19443731, 32061592]; HRH4 [PMID 9277405, 11181941, 17507084]; IFNG [PMID 9277405, 23747339, 26609140]; IL1B [PMID 9277405, 23747339]; ITPR1 [PMID 9277405, 17241155]; KCNN4 [PMID 9277405, 14985237]; KDR [PMID 9277405]; KNG1 [PMID 9277405, 10535458, 15363968, 18054572]; OR1D2 [PMID 9277405, 21454470]; P2RX3 [PMID 9277405, 12694404]; P2RX7 [PMID 9277405]; P2RY1 [PMID 9277405, 12694404]; P2RY2 [PMID 9277405]; P2RY4 [PMID 9277405, 12694404]; PAFAH1B1 [PMID 9277405, 15001556]; PDGFB [PMID 9277405, 19576918]; PKD1 [PMID 9277405, 15001556]; PKD2 [PMID 9277405, 15001556]; PLA2G1B [PMID 9277405, 15528384]; PON2 [PMID 9277405, 16141008]; PRKCE [PMID 9277405, 16793902]; PRKD1 [PMID 9277405, 15471852]; PTGDR2 [PMID 9277405, 16256979]; PTGIR [PMID 9277405]; PTH [PMID 9277405, 16094769].
GAST has its state changed by RYR1 [PMID 9277405, 16372898, 18719443, 19191329]; SCT [PMID 1220513, 9277405]; SPHK1 [PMID 9277405]; STIM1 [PMID 9277405, 18439569]; TGFA [PMID 9263032, 9277405, 11527950]; TGFB1 [PMID 9277405, 15703175]; TNF [PMID 9277405, 18704935, 23747339, 26609140]; TRPA1 [PMID 9277405, 17314320, 17684094, 19507004]; TRPC1 [PMID 9277405, 24953315]; TRPC6 [PMID 9277405, 11535132, 14551041, 21562303]; TRPM2 [PMID 9277405, 22036725]; TRPM7 [PMID 9277405, 19515901]; TRPV1 [PMID 9277405, 11606325, 16597917, 17332266, 17508023, 19602228]; TRPV2 [PMID 9277405]; TRPV4 [PMID 9277405, 18355916]; TRPV5 [PMID 9277405, 23747339]; TRPV6 [PMID 9277405, 17292493, 19996302, 21146870, 30170189]; VEGFA [PMID 9277405, 14551041, 30524369].
GAST is affected by 17beta-estradiol [PMID 17404688]; 2-(2-amino-3-methoxyphenyl)chromen-4-one [PMID 23765435]; CGP 52608 [PMID 28238834]; Ca ++ [PMID 9277405]; Copper [PMID 24363439]; Lactic Acid [PMID 30851411]; Ranitidine [PMID 12503773]; Resveratrol [PMID 23224687]; Zinc deficiency [PMID 24363439]; aflatoxin B1 [PMID 21641981]; benzo[a]pyrene [PMID 27901495]; bis(2-chloroethyl) sulfide [PMID 25102026]; bisphenol A [PMID 31601247]; butanal [PMID 26079696]; cadmium atom [PMID 24363439]; carmustine [PMID 15980968]; cimetidine [PMID 12503773]; cisplatin [PMID 27392435]; cobalt dichloride; colforsin daropate hydrochloride [PMID 9277405, 19208342]; copper(II) sulfate [PMID 19549813]; dioxygen [PMID 22593272]; famotidine [PMID 12503773]; fulvestrant [PMID 31601247]; lansoprazole [PMID 7750667, 8792694, 11680587, 11975934, 12189558, 12438555 and 1 more].
GAST is affected by lead diacetate [PMID 23765435]; nitrendipine [PMID 9277405]; progesterone [PMID 17404688]; sodium dodecyl sulfate [PMID 31734321]; terbutaline [PMID 9277405]; tyrphostin AG 1478 [PMID 23765435]; valproic acid [PMID 29154799].
GAST is in a complex with RORA.